SRD5A3 (Homo sapiens): relations recorded in Comparative Toxicogenomics Database

SRD5A3 is affected by 17beta-hydroxy-5alpha-androstan-3-one [PMID 25454221]; Enterolactone [PMID 19167446]; Lactic Acid [PMID 30851411]; acrylamide [PMID 32763439]; all-trans-retinoic acid [PMID 33167477]; bisphenol A [PMID 26186136, 30816183, 32528016, 33670352]; cadmium dichloride [PMID 25596134]; carbamazepine [PMID 25979313]; chloroacetaldehyde [PMID 25596134]; cidofovir anhydrous [PMID 25596134]; cisplatin [PMID 25596134, 27392435]; clodronic acid [PMID 25596134]; copper(II) sulfate [PMID 19549813, 19789285]; coumestrol [PMID 19167446]; crocidolite asbestos [PMID 25351596]; cyclosporin A [PMID 20106945, 25562108, 25596134]; dicrotophos [PMID 28302478]; dioxygen [PMID 25596134]; doxorubicin [PMID 29803840]; ethyl methanesulfonate [PMID 23649840]; genistein [PMID 20884965]; hydrogen peroxide [PMID 20044591]; ifosfamide [PMID 25596134]; methyl methanesulfonate [PMID 23649840]; methylarsonous acid [PMID 23487506].
SRD5A3 is affected by methylmercury chloride [PMID 23458150, 28001369]; paracetamol [PMID 26690555]; quercitrin [PMID 25193878]; quinolin-8-ol [PMID 21632981]; silicon dioxide [PMID 25351596]; sulforaphane [PMID 26833863]; sunitinib [PMID 31533062]; thimerosal [PMID 27188386]; valproic acid [PMID 23179753, 25979313, 28001369]; zoledronic acid [PMID 25596134].